Candidate Homo sapiens genes, from OCR of the figure and alias matching: TLR9, TLR7, TLR3, MYD88, IRF5, TBK1, IRF7, ATF2, IRF3, MX1, RNASEL, TRIM50, ISG20, ISG15, IRF9, STAT1, TYK2, JAK1, STAT2

Caption: TLR-dependent and independent IFN-I induction, signaling and action. PAMP recognition by PRRs including TLR3 and RIG-I/MDA-5 leads to activation of transcription factors involved in activation of the IFNβ promoter (P). IRF3 is able to activate initial transcription of ISRE promoters by itself (red arrow). Following synthesis, IFNβ is secreted and binds to its receptor to activate the expression of ISGs via the JAK/STAT pathway. ISGs encode proteins with antiviral activity to control viral infection and other factors including IRF7, which leads to production of IFNα, amplifying the IFN-I response. In pDCs, ligation of TLR 7/8 or 9 can also lead to up-regulation of IFN-I production via IRF-7 (which is constitutively expressed in these cells). Different viral mechanisms counteract the IFN-I response at different steps: (1) access of viral PAMPs to PRRs involved in INF-I induction, (2) IFN-I induction, (3) IFN-I signaling, (4) activity of antiviral products, and (5) IFN-I-receptor binding. For more details, see text.
Paper: Inhibition of the Type I Interferon Antiviral Response During Arenavirus Infection. Persephone Borrow, et al. Viruses. 2010 Nov;2(11):2443-2480. PMC3185579, F3
Pathway figure: TLR-dependent and independent IFN-I induction, signaling and action
